iJR904: genome-scale metabolic model of Escherichia coli str. K-12 substr. MG1655
A model in the BiGG Models knowledgebase.

The model has 1075 reactions, 761 metabolites and 904 genes. Metabolites by compartment: cytosol 618, extracellular space 143.

Subsystems (reactions, genes):
- Transport, Extracellular: 164, 179
- Extracellular exchange: 143, 0
- Cofactor and Prosthetic Group Biosynthesis: 135, 115
- Alternate Carbon Metabolism: 130, 128
- Nucleotide Salvage Pathway: 86, 37
- Cell Envelope Biosynthesis: 80, 64
- Arginine and Proline Metabolism: 43, 34
- Oxidative Phosphorylation: 38, 77
- Membrane Lipid Metabolism: 25, 27
- Purine and Pyrimidine Biosynthesis: 24, 22
- Putative Transporters: 20, 20
- Tyrosine, Tryptophan, and Phenylalanine Metabolism: 20, 22
- Glycolysis/Gluconeogenesis: 18, 29
- Valine, Leucine, and Isoleucine Metabolism: 15, 18
- Threonine and Lysine Metabolism: 14, 16
- Citric Acid Cycle: 13, 25
- Alanine and Aspartate Metabolism: 10, 11
- Histidine Metabolism: 10, 9
- Pentose Phosphate Pathway: 10, 12
- Methionine Metabolism: 9, 9
- Unassigned: 8, 11
- Cysteine Metabolism: 8, 10
- Glycine and Serine Metabolism: 8, 11
- Pyruvate Metabolism: 7, 21
- Anaplerotic reactions: 7, 8
- Folate Metabolism: 6, 8
- Glutamate metabolism: 5, 11
- Glyoxylate Metabolism: 5, 7
- Nitrogen Metabolism: 4, 4
- Putative: 3, 5
- Methylglyoxal Metabolism: 3, 3
- Biomass and maintenance functions: 2, 0
- Reactions with no subsystem: 2, 1

Biomass reaction BiomassEcoli: 0.05 5-Methyltetrahydrofolate + 5e-05 Acetyl-CoA + 0.488 L-Alanine + 0.001 AMP + 0.281 L-Arginine + 0.229 L-Asparagine + 0.229 L-Aspartate + 45.7318 ATP + 0.000129 Cardiolipin (Ecoli) + 6e-06 Coenzyme A + 0.126 CTP + 0.087 L-Cysteine + 0.0247 DATP + 0.0254 DCTP + 0.0254 DGTP + 0.0247 DTTP + 1e-05 Flavin adenine dinucleotide oxidized + 0.25 L-Glutamine + 0.25 L-Glutamate + 0.582 Glycine + 0.154 Glycogen + 0.203 GTP + 45.5608 H2O + 0.09 L-Histidine + 0.276 L-Isoleucine + 0.428 L-Leucine + 0.0084 Lipopolysaccharide (Ecoli) + 0.326 L-Lysine + 0.146 L-Methionine + 0.00215 Nicotinamide adenine dinucleotide + 5e-05 Nicotinamide adenine dinucleotide - reduced + 0.00013 Nicotinamide adenine dinucleotide phosphate + 0.0004 Nicotinamide adenine dinucleotide phosphate - reduced + 0.001935 Phosphatidylethanolamine (ecoli) + 0.0276 Peptidoglycan subunit of Escherichia coli + 0.000464 Phosphatidylglycerol (Ecoli) + 0.176 L-Phenylalanine + 0.21 L-Proline + 5.2e-05 Phosphatidylserine (Ecoli) + 0.035 Putrescine + 0.205 L-Serine + 0.007 Spermidine + 3e-06 Succinyl-CoA + 0.241 L-Threonine + 0.054 L-Tryptophan + 0.131 L-Tyrosine + 0.003 UDPglucose + 0.136 UTP + 0.402 L-Valine => 45.5608 ADP + 45.5603 H+ + 45.5628 Phosphate + 0.7302 Diphosphate